SRRT (serrate RNA effector molecule homolog (Arabidopsis))
Signalling relations curated in SPIKE. Organism: Homo sapiens.

Interacts with: GIT1 (Y2H) [PMID 16169070]; VIM (Y2H) [PMID 16169070]; CHD3 (Y2H) [PMID 16169070]; SF3A2 [PMID 17332742]; IMMT (Y2H) [PMID 16169070]; RNPS1 (IP) [PMID 17353931]; SUMO2 (Y2H) [PMID 16169070]